Pathway figure: Synthesis of ZnS nanoparticles via an organic phase reverse method and subsequent DSPE-PEG modification to obtain ZnS-PEG NPs, which enable sustained H2S release in vivo
Paper: Material-driven nanoplatforms for precision hydrogen sulfide delivery. Huiting Xu, et al. Redox Biol. 2025 Dec;88(NA). PMC12637268, F7
Text mining of the figure suggests these Homo sapiens genes: NPS, GPX1, GPX2, GPX3, GPX4, GPX5, GPX6, GPX7, GPX8, NFKB1, RELA, RELB, REL, NFKB2, PRKAA1, PRKAA2, PRKAB1, PRKAB2, PRKAG1, PRKAG2, PRKAG3, BCL2, CASP1, CASP2, CASP4, CASP5, CASP6, CASP8, CASP9, CASP10, CASP12, CASP14, CASP3, CASP7, BAX, VEGFA, VEGFB, VEGFC, VEGFD, PGF, AKT1, AKT2, AKT3

Caption: Synthesis of ZnS nanoparticles via an organic phase reverse method and subsequent DSPE-PEG modification to obtain ZnS-PEG NPs, which enable sustained H2S release in vivo. Evaluation using an ischemia/reperfusion model demonstrated the ability of ZnS-PEG NPs to suppress apoptotic pathways in multiple cell types, including neurons, microglia, and human brain microvascular endothelial cells (HBMECs) [76]
